Inflammatory response
Signalling relations curated in SPIKE. Organism: Homo sapiens.
Part of the innate immunity response, involves transcriptional upregulation of inflammatory genes, seceretion of inflammatory cytokines maturation and recruitment of immune cells

- Upstream: CASP1 activates (+) Inflammatory response by indirect [Scott 2007, PMID 16977333] [McIntire 2009, PMID 19156527]